1'-hydroxyestragole
Homo sapiens, Comparative Toxicogenomics Database, MeSH C014037

Interactions in context:
- HSD17B2 protein results in increased oxidation of 1'-hydroxyestragole (PMID 19920071)
